MNXR206154: reaction in the MetaNetX namespace

Reaction: Norverapamil Glucuronide [side 1] = Norverapamil Glucuronide [side 2]
Mass and charge balanced. Transport between compartments.
Compounds:
- Norverapamil Glucuronide (MNXM1560689; vmhM:nverp_glc), C32H43N2O10, charge -1, SMILES COC1=C(OC)C=C(CCN(CCCC(C#N)(C2=CC(OC)=C(OC)C=C2)C(C)C)[C@@H]2O[C@H](C(=O)[O-])[C@@H](O)[C@H](O)[C@H]2O)C=C1

The same reaction in each source database:
- VMH NVERP_GLCt: Norverapamil Glucuronide [extracellular] => Norverapamil Glucuronide [cytosol]
- VMH NVERP_GLCtex: Norverapamil Glucuronide [extracellular] => Norverapamil Glucuronide [periplasm]
